MIBiG BGC0002106: rimocidin

Organism: Streptomyces rimosus subsp. rimosus NRRL WC-3558 (NCBI taxon 132474)
Biosynthetic class: PKS, Modular type I
Locus: NZ_JOBS01000013.1, positions 102018-198711. Evidence linking the locus to the compound: Gene expression correlated with compound production
Annotation: completeness partial, quality questionable.

Compounds
- rimocidin: SMILES CCC[C@@H]1C/C=C/C=C/C=C/C=C/[C@@H](C[C@H]2[C@@H]([C@H](C[C@](O2)(C[C@H](CCCC(=O)C[C@H]([C@@H](C(=O)O1)CC)O)O)O)O)C(=O)O)O[C@H]3[C@H]([C@H]([C@@H]([C@H](O3)C)O)N)O; bioactivity: antifungal; structure evidence: NMR; Mass spectrometry; database ids pubchem:6440843, npatlas:NPA020400

Genes, in cluster order
- IH19_RS0119070 (WP_003982106.1): chitinase
- IH19_RS1000000150140: XRE family transcriptional regulator
- IH19_RS1000000145160 (WP_003982108.1): sigma-70 family RNA polymerase sigma factor
- IH19_RS1000000148750 (WP_003982109.1): hypothetical protein
- IH19_RS0119085 (WP_003982110.1): GDP-mannose 4,6-dehydratase. predicted role: biosynthetic, additional; domains RmlD_sub_bind; EC 4.2.1.47
- IH19_RS0119090 (WP_003982111.1): alpha/beta fold hydrolase. predicted role: biosynthetic, additional; domain order Thioesterase
- IH19_RS0119095 (WP_003982112.1): LuxR family transcriptional regulator. predicted role: regulatory
- IH19_RS0119100 (WP_226048589.1): LuxR family transcriptional regulator. predicted role: regulatory
- IH19_RS1000000150860 (WP_003982114.1): AAA family ATPase. predicted role: regulatory
- IH19_RS0119110 (WP_030180237.1): LuxR C-terminal-related transcriptional regulator
- IH19_RS0119115 (WP_030180235.1): type I polyketide synthase. predicted role: biosynthetic; domain order PKS_Docking_Nterm - PKS_KS(Modular-KS) - PKS_AT - PKS_DH - PKS_KR - PKS_PP - PKS_KS(Modular-KS) - PKS_AT - PKS_KR - ACP - PKS_KS(Modular-KS) - PKS_AT - PKS_KR - ACP - PKS_KS(Modular-KS) - PKS_AT - PKS_KR - PKS_PP - PKS_KS(Modular-KS) - PKS_AT - PKS_KR - PKS_PP - PKS_KS(Modular-KS) - PKS_AT - PKS_KR - PKS_PP - PKS_Docking_Cterm
- IH19_RS01000000143620: type I polyketide synthase. predicted role: biosynthetic; domain order PKS_KS(Modular-KS)
- IH19_RS1000000149540: SDR family NAD(P)-dependent oxidoreductase. predicted role: biosynthetic; domain order PKS_Docking_Nterm - PKS_KS(Modular-KS)
- IH19_RS1000000150160 (WP_231512715.1): alpha/beta fold hydrolase. predicted role: biosynthetic, additional; domain order Thioesterase
- IH19_RS0119135 (WP_032929422.1): type I polyketide synthase. predicted role: biosynthetic; domain order PKS_Docking_Nterm - PKS_KS(Modular-KS) - PKS_AT - PKS_KR - PKS_PP - PKS_KS(Modular-KS) - PKS_AT - PKS_DH - PKS_KR - PKS_PP - PKS_KS(Modular-KS) - PKS_AT - PKS_DH - PKS_KR - PKS_PP - PKS_KS(Modular-KS) - PKS_AT - PKS_DH - PKS_KR - PKS_PP - PKS_Docking_Cterm
- IH19_RS0119140 (WP_043976681.1): tyrosine-protein phosphatase. EC 3.1.3.48
- IH19_RS0119145 (WP_078575849.1): GMC oxidoreductase
- IH19_RS0119150 (WP_003985476.1): glycosyltransferase. predicted role: biosynthetic, additional
- IH19_RS0119155 (WP_003985475.1): DegT/DnrJ/EryC1/StrS family aminotransferase. predicted role: biosynthetic, additional; domains DegT_DnrJ_EryC1, Aminotran_1_2, Aminotran_5; EC 2.6.1.-
- IH19_RS0119160 (WP_003985474.1): cytochrome P450. predicted role: biosynthetic, additional; domains p450
- IH19_RS0119165 (WP_003985473.1): ferredoxin. predicted role: other
- IH19_RS0119170 (WP_226048588.1): beta-ketoacyl synthase N-terminal-like domain-containing protein. predicted role: biosynthetic; domain order AMP-binding - PKS_PP - PKS_KS(Modular-KS) - PKS_AT - PKS_PP

References: PMID 33057790, PMID 32221690, PMID 26284936, PMID 19707755